Luteolin (Lut) modulates cancer cell cycle progression
Molecular targets of luteolin in cancer. Muobarak J. Tuorkey. Eur J Cancer Prev. 2016 Jan;25(1):65-76. PMC4885545, F2

Luteolin (Lut) modulates cancer cell cycle progression. Luteolin’s antiproliferative activity is attributed to its ability to inhibit IGF-1 activation, thus preventing the phosphorylation of the intracellular IRS-1 and its downstream targets. Furthermore, luteolin inhibits IGF-1-mediated PI3K/Akt activation by reducing the expression of ERα. Estradiol receptor triggers the PI3K/AKT pathway, mediating FKHR phosphorylation, which functionally associates with ERα and forms a FKHR–ERα complex. Inhibiting AKT activity reduces phosphorylation of its downstream targets, including p70S6K1, GSK-3β, and FKHR. Luteolin suppresses prostate cancer cell proliferation by downregulating AR expression. Phosphorylation of the cytoplasmic AR by MAPK and AKT enables AR to form dimers and enhances ARE. By contrast, luteolin upregulates the expression of PDEF, which acts as an androgen-independent transcriptional activator of the prostate-specific antigen promoter. AR, androgen receptor; ARE, androgen response element; ER, estrogen receptor; Erk, extracellular signal-regulated kinase; FKHR, forkhead transcription factor; FLT3, Fms-like tyrosine kinase 3; GSK-3β, glycogen synthase kinase-3β; IGF-1, insulin-like growth factor 1; IRS-1, insulin receptor substrate 1; ITD, internal tandem duplications; MAPK, mitogen-activated protein kinase; mTOR, mammalian target of rapamycin; PDEF, prostate-derived Ets factor; PSAP, prosaposin; TDK, tyrosine kinase domain.

Candidate Homo sapiens genes, from OCR of the figure and alias matching: FLT3, IGF1, IGF1R, IRS1, AR, GSK3B, MTOR, PSAP
Candidate Mus musculus genes, from OCR of the figure and alias matching: Flt3, ras, Ar, Mtor, Psap, 106821731
